Organism: Homo sapiens

Regulation collected from pathway and interaction resources:
FOXP3 (Forkhead box protein P3) regulates transcription of [this gene product] [HTRIdb; PMID 20554955]

Intercellular roles and location: extracellular, plasma membrane, receptor

Target: TRGV1
Identifier: A0A0A0MS02
Protein name: Probable non-functional T cell receptor gamma variable